Organism: Aeromonas hydrophila subsp. hydrophila (strain ATCC 7966 / DSM 30187 / BCRC 13018 / CCUG 14551 / JCM 1027 / KCTC 2358 / NCIMB 9240 / NCTC 8049)

Sub-pathway: ADP-L-glycero-beta-D-manno-heptose from D-glycero-beta-D-manno-heptose 7-phosphate
Step 1 of 4: Bifunctional protein HldE, gene hldE (AHA_3767), UniProt A0KPL4, EC 2.7.1.167, 2.7.7.70
  D-glycero-beta-D-manno-heptose 7-phosphate + ATP = D-glycero-beta-D-manno-heptose 1,7-bisphosphate + ADP + H(+) [RHEA:27473]
  D-glycero-beta-D-manno-heptose 1-phosphate + ATP + H(+) = ADP-D-glycero-beta-D-manno-heptose + diphosphate [RHEA:27465]
  Evidence for the pathway: by sequence model
Step 3 of 4: Bifunctional protein HldE, gene hldE (AHA_3767), UniProt A0KPL4, EC 2.7.1.167, 2.7.7.70
  D-glycero-beta-D-manno-heptose 7-phosphate + ATP = D-glycero-beta-D-manno-heptose 1,7-bisphosphate + ADP + H(+) [RHEA:27473]
  D-glycero-beta-D-manno-heptose 1-phosphate + ATP + H(+) = ADP-D-glycero-beta-D-manno-heptose + diphosphate [RHEA:27465]
  Function: Catalyzes the phosphorylation of D-glycero-D-manno-heptose 7-phosphate at the C-1 position to selectively form D-glycero-beta-D-manno-heptose-1,7-bisphosphate.
  Function: Catalyzes the ADP transfer from ATP to D-glycero-beta-D-manno-heptose 1-phosphate, yielding ADP-D-glycero-beta-D-manno-heptose.
  Evidence for the pathway: by sequence model
Step 4 of 4: ADP-L-glycero-D-manno-heptose-6-epimerase, gene hldD (AHA_4232), UniProt A0KQV3, EC 5.1.3.20
  ADP-D-glycero-beta-D-manno-heptose = ADP-L-glycero-beta-D-manno-heptose [RHEA:17577]
  Cofactors: NADP(+)
  Evidence for the pathway: by sequence model

Pathway: ADP-L-glycero-beta-D-manno-heptose biosynthesis (nucleotide-sugar biosynthesis) in Aeromonas hydrophila subsp. hydrophila (strain ATCC 7966 / DSM 30187 / BCRC 13018 / CCUG 14551 / JCM 1027 / KCTC 2358 / NCIMB 9240 / NCTC 8049).
